DCAF7: pathway-derived functional interactions
Reactome functional interaction network. Organism: Homo sapiens.

DCAF7 is acted on by [catalysis] COPS2, COPS3, COPS4, COPS5, COPS6, COPS7A, COPS7B, COPS8, GPS1.
DCAF7 is functionally linked, without direction, to [same complex, shared input] CAND1, CCDC22, CCT2, CCT3, CCT4, CCT5, CCT6A, CCT7, CCT8, COMMD1, NEDD8, TCP1, UBE2M.
DCAF7 is functionally linked, without direction, to [same complex] CUL4A, CUL4B, DDB1, RBX1.